Organism: Clostridium scindens ATCC 35704
Source: RegPrecise 3
Regulator type: RNA regulatory element
Size: 2 genes in 1 operons
Method: comparative genomics reconstruction; positions are relative to the first gene's start codon

Regulated operons:
Operon pheS-pheT
  Element: AAAAAGCAATGACCG... at -279 (score 99.7)
  pheS (CLOSCI_03569): Phenylalanyl-tRNA synthetase alpha chain (EC 6.1.1.20)
  pheT (CLOSCI_03570): Phenylalanyl-tRNA synthetase beta chain (EC 6.1.1.20)

Regulon: T-box(Phe) regulon
Biological process: Amino acid metabolism
Effector: Phe-tRNA
Regulator family: RF00230
Regulog: T-box(Phe) - Clostridiaceae
